Coenzyme A biosynthesis in Staphylococcus aureus (strain Newman)

Class: Cofactor biosynthesis

Sub-pathway: CoA from (R)-pantothenate
Step 4 of 5: Phosphopantetheine adenylyltransferase, gene coaD (NWMN_0988), UniProt A6QFX8, EC 2.7.7.3
  (R)-4'-phosphopantetheine + ATP + H(+) = 3'-dephospho-CoA + diphosphate [RHEA:19801]
  Cofactors: Mg(2+)
  Location: Cytoplasm
  Evidence for the pathway: by sequence model
